Gusb, Ces1e mouse PMID:19723663
GO-CAM causal activity model. Organism: Mus musculus.
Gene products: Ces1e, Gusb

Activities:
1. activity of Gusb [direct assay: PMID 19723663]
   occurs in: endoplasmic reticulum [PMID 19723663]
2. retinyl-palmitate esterase activity, enabled by Ces1e [direct assay: PMID 19723663]
   occurs in: hepatocyte [PMID 19723663]
3. activity of Ces1e [direct assay: PMID 19723663]
   occurs in: endoplasmic reticulum [PMID 19723663]
4. activity of Ces1e [direct assay: PMID 19723663]
   is causally upstream of or within step 5 (vitamin A biosynthetic process) [direct assay: PMID 19723663]
5. vitamin A biosynthetic process
   occurs in: endoplasmic reticulum [PMID 19723663]
6. activity of Gusb [direct assay: PMID 19723663]
   is causally upstream of or within retinoid metabolic process [direct assay: PMID 19723663]
7. activity of Ces1e [direct assay: PMID 19723663]
   is causally upstream of or within retinoid metabolic process [direct assay: PMID 19723663]
8. beta-glucuronidase activity, enabled by Gusb [direct assay: PMID 19723663]